A drug group

This drug group is Etifoxine.
KEGG drug group DG00914

[Members]
  D07320  Etifoxine (INN/BAN)
  D07930  Etifoxine hydrochloride

[Comment]
  ATC code: N05BX03
